# The 4 TMS DUF420 (DUF420) Family (TC 9.B.300)

Transporter Classification Database family. Class 9: Incompletely Characterized Transport Systems; subclass 9.B: Putative transport proteins.

The 4 TMS DUF420 (DUF420) Family

The proteins of this family have about 140 - 160 aas and 4 TMSs.